GRM7 (glutamate metabotropic receptor 7)
Homo sapiens, PhosphoSitePlus regulatory sites

Protein type: GPCR, family 3; Membrane protein, integral; Membrane protein, multi-pass; Receptor, GPCR
UniProt: Q14831

Modified sites with a known effect (2):
- S862 phosphorylation: NVQKRKRsFKAVVTA | function: sumoylation | note: Ser862 phosphorylation promotes SUMOylation of mGluR7 | PMID 26631532
- K889 sumoylation: DRPNGEAkTELCENV | function: sumoylation | process: endocytosis, altered | PMID 26631532
